Reaction: (8Z,11Z,14Z,17Z)-eicosatetraenoyl-CoA (MNXM1104574) + diphosphate (MNXM11) + H(+) (MNXM1) + AMP (MNXM728294) = ATP (MNXM3) + CoA (MNXM727276) + all-cis-8,11,14,17-icosatetraenoic acid (MNXM8573)
Mass and charge balanced.
Compounds:
- (8Z,11Z,14Z,17Z)-eicosatetraenoyl-CoA (MNXM1104574; chebi:74265), C41H62N7O17P3S, charge -4, SMILES CC/C=C\C/C=C\C/C=C\C/C=C\CCCCCCC(=O)SCCNC(=O)CCNC(=O)[C@H](O)C(C)(C)COP(=O)([O-])OP(=O)([O-])OC[C@H]1O[C@@H](N2C=NC3=C2N=CN=C3N)[C@H](O)[C@@H]1OP(=O)([O-])[O-]
- diphosphate (MNXM11; chebi:33019), HO7P2, charge -3, SMILES [H]OP(=O)([O-])OP(=O)([O-])[O-]
- H(+) (MNXM1; mnx:PROTON), H, charge 1, SMILES [H+]
- AMP (MNXM728294; chebi:456215), C10H12N5O7P, charge -2, SMILES NC1=NC=NC2=C1N=CN2[C@@H]1O[C@H](COP(=O)([O-])[O-])[C@@H](O)[C@H]1O
- ATP (MNXM3; chebi:30616), C10H12N5O13P3, charge -4, SMILES NC1=NC=NC2=C1N=CN2[C@@H]1O[C@H](COP(=O)([O-])OP(=O)([O-])OP(=O)([O-])[O-])[C@@H](O)[C@H]1O
- CoA (MNXM727276; chebi:57287), C21H32N7O16P3S, charge -4, SMILES CC(C)(COP(=O)([O-])OP(=O)([O-])OC[C@H]1O[C@@H](N2C=NC3=C2N=CN=C3N)[C@H](O)[C@@H]1OP(=O)([O-])[O-])[C@@H](O)C(=O)NCCC(=O)NCCS
- all-cis-8,11,14,17-icosatetraenoic acid (MNXM8573; chebi:71488), C20H32O2, charge 0, SMILES CC/C=C\C/C=C\C/C=C\C/C=C\CCCCCCC(=O)O

The same reaction in each source database:
- BiGG: AMP C10H12N5O7P + Diphosphate + Eicosatetranoyl coenzyme A = ATP C10H12N5O13P3 + Coenzyme A + Eicosatetranoic acid
- BiGG: AMP C10H12N5O7P + Diphosphate + Eicosatetranoyl coenzyme A = Coenzyme A + ATP C10H12N5O13P3 + Eicosatetranoic acid
- VMH: ATP + Coenzyme A + eicosatetranoic acid => AMP + Diphosphate + eicosatetranoyl coenzyme A

Names: Fatty-acid--CoA ligase; Long-Chain-Fatty-Acid Coenzyme A Ligase

Source identifiers: BiGG FACOAL2042, BiGG HMR_2983, VMH FACOAL2042, VMH HMR_2983
MetaNetX MNXR99184
